MNXR138639: magnesium-protoporphyrin-IX 13-monomethyl ester,NADPH

Reaction: Mg-13(1)-oxoprotoporphyrin 13-monomethyl ester + NADP(+) = NADPH + Divinylprotochlorophyllide
Not balanced or not checked.

The same reaction in each source database:
- BiGG MPOMOR2 (magnesium-protoporphyrin-IX 13-monomethyl ester,NADPH): H+ + Nicotinamide adenine dinucleotide phosphate - reduced + Divinylprotochlorophyllide = Nicotinamide adenine dinucleotide phosphate + 13(1)-Oxo-magnesium-protoporphyrin IX 13-monomethyl ester
